Methyl aminolevulinate hydrochloride (USAN)
KEGG drug D04988
Also called: Metvixia (TN)

Properties
  Formula: C6H11NO3. HCl
  Exact mass: 181.0506
  Mol weight: 181.62

Efficacy
  Antineoplastic, Photosensitizer

Classification
  Anatomical Therapeutic Chemical (ATC) classification > L ANTINEOPLASTIC AND IMMUNOMODULATING AGENTS > L01 ANTINEOPLASTIC AGENTS > L01X OTHER ANTINEOPLASTIC AGENTS > L01XD Sensitizers used in photodynamic/radiation therapy > L01XD03 Methyl aminolevulinate

Comment
  used in photodynamic therapy
  ATC code: L01XD03
  Chemical structure group: DG00707

Cross-references
  CAS: 79416-27-6
  PubChem: 47206718
  LigandBox: D04988
  NIKKAJI: J321.581D
